tph2 (ZFIN:ZDB-GENE-040624-4)
Organism: Danio rerio
Type: Gene Ontology causal activity model

Annotated activities:
- tph2 acts causally upstream of or within regulation of hematopoietic stem cell differentiation [mutant phenotype: PMID 27424782]